chemotactic transducer PctA (pctA, PA4309)

Organism: Pseudomonas aeruginosa PAO1
Location: Cytoplasmic Membrane
General function: chemotaxis, response to stimulus, signal transduction, chemotaxis, response to amino acid
Specific function: signal transducer activity, protein binding, amino acid binding